Glycerol degradation via glycerol kinase pathway in Clostridium perfringens (strain SM101 / Type A)

Class: Polyol metabolism

Sub-pathway: sn-glycerol 3-phosphate from glycerol
Step 1 of 1: Glycerol kinase, gene glpK (CPR_2559), UniProt Q0SQ01, EC 2.7.1.30
  glycerol + ATP = sn-glycerol 3-phosphate + ADP + H(+) [RHEA:21644]
  Regulation: Activated by phosphorylation and inhibited by fructose 1,6-bisphosphate (FBP).
  Evidence for the pathway: by sequence model
